Reaction: 6'-Deoxyacyclovir (MNXM166600) + O2 (MNXM735438) + H2O (WATER) = 6-Deoxy-8-hydroxyacyclovir (MNXM166628) + H2O2 (MNXM732620)
Not balanced or not checked.
Compounds:
- 6'-Deoxyacyclovir (MNXM166600; sabiorkM:27155)
- O2 (MNXM735438; chebi:15379), O2, charge 0, SMILES O=O
- H2O (WATER; mnx:WATER), H2O, charge 0, SMILES [H]O[H]
- 6-Deoxy-8-hydroxyacyclovir (MNXM166628; sabiorkM:27154)
- H2O2 (MNXM732620; chebi:16240), H2O2, charge 0, SMILES [H]OO[H]

The same reaction in each source database:
- SABIO-RK: H2O + O2 + 6'-Deoxyacyclovir = H2O2 + 6-Deoxy-8-hydroxyacyclovir

Names: xanthine oxidase
EC numbers: 1.17.3.2 (xanthine oxidase)
Source identifiers: SABIO-RK 11894
MetaNetX MNXR130891
